Possible Homo sapiens genes, matched automatically to the figure's text: HMOX2, SLC2A1, SGCB

Caption: The O2-sensing and -signaling pathway in the carotid bodySchematic presentation of CO-regulated H2S generation in type I cells of the carotid body and its impact on sensory nerve activity. HO-2, heme oxygenase 2; sGC, soluble guanylate cyclase; cGMP, cyclic guanosine monophosphate; PKG- II, protein kinase G-II; CSE, cystathionine-ϒ-lyase; ETC, electron transport chain; NT, neurotransmitter.
Paper: Oxygen Sensing and Homeostasis. Nanduri R. Prabhakar, et al. Physiology (Bethesda). 2015 Sep;30(5):340-348. PMC4556828, F1
Pathway figure: The O2-sensing and -signaling pathway in the carotid bodySchematic presentation of CO-regulated H2S generation in type I cells of the carotid body and its impact on sensory nerve activity
